Shh pathway
Sonic hedgehog signaling in astrocytes. Steven A. Hill, et al. Cell Mol Life Sci. 2021;78(4):1393-1403. PMC7904711, F1

The Shh pathway. a In the absence of SHH, SMO activity is inhibited by PTC. Cytosolic GLI3 is processed as a repressor (GLI3R) and inhibits transcription of Shh target genes. b Binding of SHH to PTC alleviates inhibition of SMO, and GLI2 is proteolytically processed as an activator and is translocated to the nucleus, activating downstream transcription of SHH target genes, including GLI1

Text mining of the figure suggests these Homo sapiens genes: SMO, SHH, GLI3, GLI2
Text mining of the figure suggests these Mus musculus genes: Smo, Shh, Gli3, Gli2
